Organism: Betacoronavirus England 1
Assembly: Heteroheptamer

Components:
- the complex MERS-CoV cleaved Spike protein complex (CPX-5766), 1 copy
- DPP4 (Dipeptidyl peptidase 4, UniProt P27487), 1 copy

All protein subunits: DPP4, S
Disease: Coronavirus infectious disease [EFO:0007224]: results in infection in animals and humans, has material basis in coronaviruses, which are transmitted by droplet spread of respiratory secretions or transmitted by ingestion of contaminated food.
PDB structures: 4l72
Evidence: physical interaction evidence used in manual assertion (ECO:0000353); intact:EBI-25475097
References: PMID 32203189, PMID 23835475, PMID 32288963

Complex: MERS-CoV Spike - human DPP4 receptor complex
Complex Portal accession: CPX-5768

Binding of MERS coronavirus Spike protein to human receptor DPP2 facilitates virus entry into host cell.

Gene Ontology: receptor-mediated virion attachment to host cell (GO:0046813); membrane fusion (GO:0061025); receptor-mediated endocytosis of virus by host cell (GO:0019065); viral entry into host cell (GO:0046718)